Galactose metabolism in Haemophilus influenzae (strain ATCC 51907 / DSM 11121 / KW20 / Rd)

Class: Carbohydrate metabolism

Member: UDP-glucose 4-epimerase, gene galE (HI_0351), UniProt P24325, EC 5.1.3.2
  UDP-alpha-D-glucose = UDP-alpha-D-galactose [RHEA:22168]
  Cofactors: NAD(+)
Member: Galactokinase, gene galK (HI_0819), UniProt P31767, EC 2.7.1.6
  alpha-D-galactose + ATP = alpha-D-galactose 1-phosphate + ADP + H(+) [RHEA:13553]
  Location: Cytoplasm
  Function: Catalyzes the transfer of the gamma-phosphate of ATP to D-galactose to form alpha-D-galactose-1-phosphate (Gal-1-P).
  Evidence for the pathway: by sequence model
Member: Galactose-1-phosphate uridylyltransferase, gene galT (HI_0820), UniProt P31764, EC 2.7.7.12
  alpha-D-galactose 1-phosphate + UDP-alpha-D-glucose = alpha-D-glucose 1-phosphate + UDP-alpha-D-galactose [RHEA:13989]
  Cofactors: Zn(2+)
Regulator: HTH-type transcriptional regulator GalR, gene galR (HI_0821), UniProt P31766
  Function: Repressor of the galactose operon. Binds galactose as an inducer.
